Martinez-Guimera2017 - Generic negative feedback circuit (Model 4) (BioModels MODEL1710260003)

Martinez-Guimera2017 - Generic negative feedback circuit (Model 4)

This model is described in the article:

Martinez Guimera A, Welsh CM, Proctor CJ, McArdle A, Shanley DP.
Mech. Ageing Dev. 2017 Nov; :

Abstract:

The ability of reactive oxygen species (ROS) to cause molecular damage has meant that chronic oxidative stress has been mostly studied from the point of view of being a source of toxicity to the cell. However, the known duality of ROS molecules as both damaging agents and cellular redox signals implies another perspective in the study of sustained oxidative stress. This is a perspective of studying oxidative stress as a constitutive signal within the cell. In this work, we adopt a theoretical perspective as an exploratory and explanatory approach to examine how chronic oxidative stress can interfere with signal processing by redox signalling pathways in the cell. We report that constitutive signals can give rise to a 'molecular habituation' effect that can prime for a gradual loss of biological function. This is because a constitutive signal in the environment has the potential to reduce the responsiveness of a signalling pathway through the prolonged activation of negative regulators. Additionally, we demonstrate how this phenomenon is likely to occur in different signalling pathways exposed to persistent signals and furthermore at different levels of biological organisation.

This model is hosted on BioModels Database and identified by: MODEL1710260003.

To cite BioModels Database, please use: Chelliah V et al. BioModels: ten-year anniversary. Nucl. Acids Res. 2015, 43(Database issue):D542-8.

To the extent possible under law, all copyright and related or neighbouring rights to this encoded model have been dedicated to the public domain worldwide. Please refer to CC0 Public Domain Dedication for more information.
Publication: 'Molecular habituation' as a potential mechanism of gradual homeostatic loss with age. | Martinez Guimera A, Welsh CM, Proctor CJ, McArdle A, Shanley DP | Mechanisms of ageing and development , 1/ 2018 , Volume 169 , pages: 53-62 , PubMed ID: 29146308 | Institute for Cell and Molecular Biosciences (ICaMB), Ageing Research Laboratories, Campus for Ageing and Vitality, Newcastle University, Newcastle Upon Tyne, NE4 5PL,United Kingdom; MRC/Arthritis Research UK Centre for Musculoskeletal Ageing (CIMA), United Kingdom. | The ability of reactive oxygen species (ROS) to cause molecular damage has meant that chronic oxidative stress has been mostly studied from the point of view of being a source of toxicity to the cell. However, the known duality of ROS molecules as both damaging agents and cellular redox signals implies another perspective in the study of sustained oxidative stress. This is a perspective of studying oxidative stress as a constitutive signal within the cell. In this work, we adopt a theoretical perspective as an exploratory and explanatory approach to examine how chronic oxidative stress can interfere with signal processing by redox signalling pathways in the cell. We report that constitutive signals can give rise to a 'molecular habituation' effect that can prime for a gradual loss of biological function. This is because a constitutive signal in the environment has the potential to reduce the responsiveness of a signalling pathway through the prolonged activation of negative regulators. Additionally, we demonstrate how this phenomenon is likely to occur in different signalling pathways exposed to persistent signals and furthermore at different levels of biological organisation.

Format: SBML (L2V4)

Annotations: is (1 statement); BioModels Database MODEL1710260003; hasProperty (1 statement); Mathematical Modelling Ontology Ordinary differential equation model